Organism: Chlorobium ferrooxidans DSM 13031
Source: RegPrecise 3
Regulator type: RNA regulatory element
Size: 2 genes in 1 operons
Method: comparative genomics reconstruction; positions are relative to the first gene's start codon

Regulated operons:
Operon metK-achY
  Element: TTGACACTCCCATTA... at -189 (score 81.1)
  metK (CferDRAFT_0054): S-adenosylmethionine synthetase (EC 2.5.1.6)
  achY (CferDRAFT_0053): Adenosylhomocysteinase (EC 3.3.1.1)

Regulon: SAM-Chlorobi regulon
Biological process: Methionine metabolism
Regulator family: RF01724
Regulog: SAM-Chlorobi - Chlorobiales
